ModelSEED model template for Gram-positive bacteria, version 7. Each reaction is followed by the functional roles that bring it into a model.

H2O + NAD + p-Hydroxybenzaldehyde <=> NADH + 2 H+ + 4-Hydroxybenzoate (rxn00957; conditional)
H2O + NADP + p-Hydroxybenzaldehyde <=> NADPH + 2 H+ + 4-Hydroxybenzoate (rxn00958; conditional)
NAD + Phenylcarbinol <=> NADH + H+ + Benzaldehyde (rxn01293; conditional)
H2O + NAD + Benzaldehyde <=> NADH + 2 H+ + Benzoate (rxn01032; conditional)
4-Methylmuconolactone <=> 3-Methylmuconolactone (rxn03109; conditional)
NADH + O2 + H+ + Tosylate => H2O + NAD + 4-Sulfobenzyl alcohol (rxn03593; conditional)
NAD + 4-Sulfobenzyl alcohol <=> NADH + H+ + 4-Sulfobenzaldehyde (rxn03583; conditional)
H2O + NAD + 4-Sulfobenzaldehyde <=> NADH + 2 H+ + 4-Sulfobenzoate (rxn03584; conditional)
NADH + O2 + H+ + 4-Sulfobenzoate => NAD + Sulfite + Protocatechuate (rxn01197; conditional)
NADH + O2 + H+ + Tosylate => NAD + Sulfite + 4-Methylcatechol (rxn03606; conditional)
O2 + 4-Methylcatechol => 2 H+ + 3-Methyl-cis,cis-muconate (rxn03611; conditional)
4-Methylmuconolactone <=> H+ + 3-Methyl-cis,cis-muconate (rxn03612; conditional)
H2O + E-Phenylitaconyl-CoA <=> (Hydroxymethylphenyl)succinyl-CoA (rxn03878; conditional)
NAD + (Hydroxymethylphenyl)succinyl-CoA <=> NADH + H+ + Benzoylsuccinyl-CoA (rxn03860; conditional)
CoA + Benzoylsuccinyl-CoA <=> H+ + Succinyl-CoA + Benzoyl-CoA (rxn03867; conditional)
H+ + Succinyl-CoA + Benzylsuccinate <=> Succinate + Benzylsuccinyl-CoA (rxn03868; conditional)
O2 + 2 H+ + Toluol + Reducedferredoxin => H2O + Phenylcarbinol + Oxidizedferredoxin (rxn11959; conditional)
NADH + O2 + H+ + Toluol => NAD + Toluene-cis-dihydrodiol (rxn02539; conditional)
NAD + Toluene-cis-dihydrodiol <=> NADH + H+ + 3-Methylcatechol (rxn02860; conditional)
H2O + NADP + Benzaldehyde <=> NADPH + 2 H+ + Benzoate (rxn01033; conditional)
NADPH + O2 + H+ + Toluol => H2O + NADP + o-Cresol (rxn02540; conditional)
NADPH + O2 + H+ + o-Cresol => H2O + NADP + 3-Methylcatechol (rxn02577; conditional)
NADPH + O2 + H+ + Toluol => H2O + NADP + m-Cresol (rxn02541; conditional)
NADPH + O2 + H+ + m-Cresol => H2O + NADP + 3-Methylcatechol (rxn02545; conditional)
NADP + 3-Hydroxybenzyl alcohol <=> NADPH + H+ + 3-Hydroxybenzaldehyde (rxn02887; conditional)
H2O + NADP + 3-Hydroxybenzaldehyde <=> NADPH + 2 H+ + 3-Hydroxybenzoate (rxn07481; conditional)
H2O + NAD + 3-Hydroxybenzaldehyde <=> NADH + 2 H+ + 3-Hydroxybenzoate (rxn07482; conditional)
Fumarate + Toluol <=> Benzylsuccinate (rxn03877; conditional)
NADH + O2 + H+ + m-Cresol => H2O + NAD + 3-Hydroxybenzyl alcohol (rxn07480; conditional)

Name of this pathway: Toluene degradation